photobactin biosynthetic gene cluster from Photorhabdus luminescens (MIBiG BGC0002495)

Organism: Photorhabdus luminescens (NCBI taxon 29488)
Biosynthetic class: NRPS, Type I
Locus: AY042783.1, positions 1107-20777
Annotation: completeness unknown, quality questionable.

Compounds
photobactin: SMILES CC1C(N=C(O1)C2=C(C(=CC=C2)O)O)C(=O)NCCCCNC(=O)C3=C(C(=CC=C3)O)O; database ids npatlas:NPA014343

Genes, in cluster order
phbA (AAK95835.1; 252 aa, - strand): putative 2,3-dihydro-2,3-dihydroxybenzoate dehydrogenase PhbA. predicted role: biosynthetic; domain order PKS_KR
phbB (AAK95836.1; 291 aa, - strand): putative 2,3-dihydro-2,3-dihydroxybenzoate synthase PhbB. predicted role: biosynthetic, additional; domain order PP-binding
phbE (AAK95837.1; 547 aa, - strand): putative 2,3-dihydroxybenzoate-AMP-ligase PhbE. predicted role: biosynthetic, additional; domain order AMP-binding
phbC (AAK95838.1; 312 aa, - strand): putative isochorismate synthase PhbC. predicted role: biosynthetic; domains EntC
phuC (AAK95839.1; 279 aa, - strand): ABC-transport protein PhuC. predicted role: transport
phbH (AAK95840.1; 1028 aa, - strand): nonribosomal peptide synthetase PhbH. predicted role: biosynthetic, additional; domain order PCP - Condensation_LCL
phuA (AAK95841.1; 686 aa, - strand): putative photobactin outer membrane receptor precursor PhuA. predicted role: transport
phuD (AAK95842.1; 322 aa, - strand): putative cytoplasmic permease PhuD. predicted role: transport
phuG (AAK95843.1; 350 aa, - strand): putative cytoplasmic permease PhuG. predicted role: transport
phuB (AAK95844.1; 346 aa, - strand): periplasmic binding protein PhuB. predicted role: transport
phbG (AAK95845.1; 436 aa, + strand): putative photobactin biosynthesis protein PhbG. predicted role: biosynthetic; domain order Condensation_Starter
phbF (AAK95846.1; 1014 aa, - strand): nonribosomal peptide synthetase PhbF. predicted role: biosynthetic; domain order Heterocyclization - AMP-binding

References: PMID 12902261, doi:10.1128/AEM.69.8.4706-4713.2003